One subsystem of Curated model of A. baumannii ATCC 19606 (BioModels MODEL2406250008), a genome-scale metabolic model of Acinetobacter baumannii ATCC 19606 = CIP 70.34 = JCM 6841: 44 reactions and 42 genes.

- Urea + H2O → CO2 + 2 Ammonia in the cytoplasm. Urea amidohydrolase (EC 3.5.1.5), encoded by PROKKA_00275 and PROKKA_00276 and PROKKA_00274.
- ATP + Urea + HCO3- → ADP + Orthophosphate + Urea-1-carboxylate in the cytoplasm. Urea:carbon-dioxide ligase (ADP-forming) (EC 6.3.4.6), encoded by PROKKA_03612.
- Urea-1-carboxylate + H2O → 2 CO2 + 2 Ammonia in the cytoplasm. Urea-1-carboxylate amidohydrolase (EC 3.5.1.54), encoded by PROKKA_03600 or PROKKA_03618.
- 4-Aminobutyraldehyde + NADP+ + H2O ⇌ 4-Aminobutanoate + NADPH + H+ in the cytoplasm. 4-Aminobutyraldehyde:NAD+ oxidoreductase (EC 1.2.1.3), encoded by PROKKA_03701 or PROKKA_02119 or PROKKA_02541 or PROKKA_00219.
- 4-Aminobutanoate + L-Histidine + ATP → Homocarnosine + ADP + Orthophosphate in the cytoplasm. L-histidine:4-aminobutanoate ligase (ADP-forming) (EC 6.3.2.11), encoded by PROKKA_02353.
- 4-Guanidinobutanoate + Ammonia ⇌ 4-Guanidinobutanamide + H2O in the cytoplasm. 4-Guanidinobutanamide amidohydrolase (EC 3.5.1.4), encoded by PROKKA_02766 or PROKKA_03618.
- Hydroxyproline + NAD+ → L-1-Pyrroline-3-hydroxy-5-carboxylate + NADH + H+ in the cytoplasm. trans-4-Hydroxy-L-proline:NAD+ 5-oxidoreductase (EC 1.5.1.2), encoded by PROKKA_03490 or PROKKA_00532.
- L-1-Pyrroline-3-hydroxy-5-carboxylate + NAD+ + H2O → L-erythro-4-Hydroxyglutamate + NADH + H+ in the cytoplasm. L-1-pyrroline-3-hydroxy-5-carboxylate:NAD+ oxidoreductase (EC 1.2.1.88), encoded by PROKKA_03130.
- L-erythro-4-Hydroxyglutamate + NAD+ + H2O ⇌ L-4-Hydroxyglutamate semialdehyde + NADH + H+ in the cytoplasm. L-Erythro-4-Hydroxyglutamate:NAD+ oxidoreductase (EC 1.2.1.88), encoded by PROKKA_03130.
- L-erythro-4-Hydroxyglutamate + 2-Oxoglutarate → (4R)-4-Hydroxy-2-oxoglutarate + L-Glutamate in the cytoplasm. L-erythro-4-hydroxyglutamate:2-oxoglutarate aminotransferase (EC 2.6.1.1, 2.6.1.23), encoded by PROKKA_02062.
- L-Glutamate + NAD+ + H2O → 2-Oxoglutarate + Ammonia + NADH + H+ in the cytoplasm. L-glutamate:NAD+ oxidoreductase (deaminating) (EC 1.4.1.2, 1.4.1.3), encoded by PROKKA_01509 or PROKKA_00288.
- N2-Succinyl-L-ornithine + 2-Oxoglutarate → N-Succinyl-L-glutamate 5-semialdehyde + L-Glutamate in the cytoplasm. N2-succinyl-L-ornithine:2-oxoglutarate 5-aminotransferase (EC 2.6.1.81), encoded by PROKKA_01510 or PROKKA_03314.
- L-Glutamate + NADP+ + H2O → 2-Oxoglutarate + Ammonia + NADPH + H+ in the cytoplasm. L-Glutamate:NADP+ oxidoreductase (deaminating) (EC 1.4.1.3, 1.4.1.4, 1.4.1.13), encoded by PROKKA_01509 or PROKKA_00288.
- L-Glutamate + Ammonia + ATP → L-Glutamine + ADP + Orthophosphate in the cytoplasm. L-Glutamate:ammonia ligase (ADP-forming) (EC 6.3.1.2), encoded by PROKKA_02198 or PROKKA_02507.
- L-Glutamine + H2O → L-Glutamate + Ammonia in the cytoplasm. L-glutamine amidohydrolase (EC 3.5.1.2, 3.5.1.38), encoded by PROKKA_00117 or PROKKA_00973.
- L-Glutamate + Acetyl-CoA → CoA + N-Acetyl-L-glutamate in the cytoplasm. Aacetyl-CoA:L-glutamate N-acetyltransferase (EC 2.3.1.1), encoded by PROKKA_00486 or PROKKA_01113.
- N-Acetylornithine + L-Glutamate ⇌ L-Ornithine + N-Acetyl-L-glutamate in the cytoplasm. N2-Acetyl-L-ornithine:L-glutamate N-acetyltransferase (EC 2.3.1.35), encoded by PROKKA_00486.
- L-Ornithine + Carbamoyl phosphate ⇌ L-Citrulline + Orthophosphate in the cytoplasm. Carbamoyl-phosphate:L-ornithine carbamoyltransferase (EC 2.1.3.3), encoded by PROKKA_02643.
- L-Citrulline + L-Aspartate + ATP → AMP + Diphosphate + N-(L-Arginino)succinate in the cytoplasm. L-Citrulline:L-aspartate ligase (AMP-forming) (EC 6.3.4.5), encoded by PROKKA_00037.
- N-(L-Arginino)succinate → Fumarate + L-Arginine in the cytoplasm. 2-(Nomega-L-arginino)succinate arginine-lyase (fumarate-forming) (EC 4.3.2.1), encoded by PROKKA_00866.
- Succinyl-CoA + L-Arginine → CoA + N2-Succinyl-L-arginine in the cytoplasm. succinyl-CoA:L-arginine N2-succinyltransferase (EC 2.3.1.109), encoded by PROKKA_01511 or (PROKKA_03315 and PROKKA_03316).
- N2-Succinyl-L-arginine + 2 H2O → N2-Succinyl-L-ornithine + CO2 + 2 Ammonia in the cytoplasm. N2-succinyl-L-arginine iminohydrolase (decarboxylating) (EC 3.5.3.23), encoded by PROKKA_01513.
- L-Ornithine + 2-Oxovaleric acid ⇌ L-Glutamate 5-semialdehyde + L-Leucine in the cytoplasm. Ornithine aminotransferase, encoded by PROKKA_01510 or PROKKA_03314 or PROKKA_02693.
- L-Glutamate 5-semialdehyde + NAD+ + H2O → NADH + L-Glutamate + H+ in the cytoplasm. L-Glutamate gamma-semialdehyde:NAD+ oxidoreductase (EC 1.2.1.88), encoded by PROKKA_03312.
- N-Acetyl-L-glutamate 5-semialdehyde + L-Glutamate → 2-Oxoglutarate + N-Acetylornithine in the cytoplasm. N2-Acetyl-L-ornithine:2-oxoglutarate aminotransferase (EC 2.6.1.11), encoded by PROKKA_02693.
- L-Glutamate 5-semialdehyde ⇌ (S)-1-Pyrroline-5-carboxylate + H2O in the cytoplasm. Dehydration of L-glutamate 5-semialdehyde, no gene assigned.
- (S)-1-Pyrroline-5-carboxylate + NAD+ + 2 H2O → NADH + L-Glutamate + H+ in the cytoplasm. (S)-1-pyrroline-5-carboxylate:NAD+ oxidoreductase (EC 1.2.1.88), encoded by PROKKA_03130.
- (S)-1-Pyrroline-5-carboxylate + NADP+ + 2 H2O → NADPH + L-Glutamate + H+ in the cytoplasm. (S)-1-pyrroline-5-carboxylate:NADP+ oxidoreductase (EC 1.2.1.88), encoded by PROKKA_03130.
- (S)-1-Pyrroline-5-carboxylate + NADH + H+ → L-Proline + NAD+ in the cytoplasm. L-Proline:NAD+ 5-oxidoreductase (EC 1.5.1.2), encoded by PROKKA_03490 or PROKKA_00532.
- L-Proline ⇌ D-Proline in the cytoplasm. proline racemase (EC 5.1.1.4), encoded by PROKKA_03656.
- L-Proline + FAD → (S)-1-Pyrroline-5-carboxylate + FADH2 in the cytoplasm. L-proline:(acceptor) oxidoreductase (EC 1.5.-.-), encoded by PROKKA_03130.
- (S)-1-Pyrroline-5-carboxylate + NADPH + H+ → L-Proline + NADP+ in the cytoplasm. L-Proline:NADP+ 5-oxidoreductase (EC 1.5.1.2), encoded by PROKKA_03490 or PROKKA_00532.
- N-Acetyl-L-glutamate + ATP → ADP + N-Acetyl-L-glutamate 5-phosphate in the cytoplasm. ATP:N-acetyl-L-glutamate 5-phosphotransferase (EC 2.7.2.8), encoded by PROKKA_00115.
- N-Acetyl-L-glutamate 5-phosphate + NADPH + H2O → NADP+ + Orthophosphate + N-Acetyl-L-glutamate 5-semialdehyde in the cytoplasm. N-acetyl-L-glutamate-5-semialdehyde:NADP+ 5-oxidoreductase (phosphrylating) (EC 1.2.1.38), encoded by PROKKA_02720.
- N-Succinyl-L-glutamate 5-semialdehyde + NAD+ + H2O → N-Succinyl-L-glutamate + NADH + H+ in the cytoplasm. N-succinyl-L-glutamate 5-semialdehyde:NAD+ oxidoreductase (EC 1.2.1.71), encoded by PROKKA_01512.
- N-Succinyl-L-glutamate + H2O → L-Glutamate + Succinate in the cytoplasm. N-succinyl-L-glutamate amidohydrolase (EC 3.5.1.96), encoded by PROKKA_01514.
- (4R)-4-Hydroxy-2-oxoglutarate ⇌ Pyruvate + Glyoxylate in the cytoplasm. 4-hydroxy-2-oxoglutarate glyoxylate-lyase (pyruvate-forming) (EC 4.1.3.16), encoded by PROKKA_00632.
- L-1-Pyrroline-3-hydroxy-5-carboxylate + NADP+ + H2O → L-erythro-4-Hydroxyglutamate + NADPH + H+ in the cytoplasm. L-1-pyrroline-3-hydroxy-5-carboxylate:NADP+ oxidoreductase (EC 1.2.1.88), encoded by PROKKA_03130.
- Hydroxyproline + NADP+ → L-1-Pyrroline-3-hydroxy-5-carboxylate + NADPH + H+ in the cytoplasm. trans-4-Hydroxy-L-proline:NADP+ 5-oxidoreductase (EC 1.5.1.2), encoded by PROKKA_03490 or PROKKA_00532.
- H2O + Oxygen + gamma-L-Glutamylputrescine ⇌ Ammonia + Hydrogen peroxide + gamma-Glutamyl-gamma-aminobutyraldehyde in the cytoplasm. gamma-L-Glutamylputrescine + H2O + Oxygen REVERSIBLE_RXN_SIGN gamma-Glutamyl-gamma-aminobutyraldehyde + Ammonia + Hydrogen peroxide gamma-L-Glutamylputrescine + H2O + Oxygen (EC 1.4.3.-), encoded by PROKKA_03307.
- Acetyl-CoA + Putrescine → CoA + N-Acetylputrescine in the cytoplasm. Acetyl-CoA:putrescine N-acetyltransferase (EC 2.3.1.57), no gene assigned.
- N-Acetylputrescine + H2O + Oxygen → N4-Acetylaminobutanal + Ammonia + Hydrogen peroxide in the cytoplasm. N-Acetylputrescine:oxygen oxidoreductase(deaminating)(flavin-containing) (EC 1.4.3.4), no gene assigned.
- N4-Acetylaminobutanal + NAD+ + H2O ⇌ 4-Acetamidobutanoate + NADH + H+ in the cytoplasm. N4-Acetylaminobutanal:NAD+ oxidoreductase (EC 1.2.1.3), encoded by PROKKA_03701 or PROKKA_02119 or PROKKA_02541 or PROKKA_00219.
- 4-Acetamidobutanoate + H2O → 4-Aminobutanoate + Acetate in the cytoplasm. 4-Acetamidobutyrate deacetylase (EC 3.5.1.63), no gene assigned.

Subsystem: Arginine and proline metabolism